Reaction: NADH (MNXM10) + acetyl-CoA (MNXM1104266) + C8:1 fatty acyl-coa, derived from C18:3 (MNXM162938) + NADP(+) (MNXM5) + H2O2 (MNXM732620) = C10:2 fatty acyl-coa, derived from C18:3 (MNXM163330) + CoA (MNXM727276) + O2 (MNXM735438) + NADPH (MNXM738702) + NAD(+) (MNXM8) + H2O (WATER)
Not balanced or not checked.

The same reaction in each source database:
- BiGG: Acetyl-CoA + Hydrogen peroxide + Nicotinamide adenine dinucleotide - reduced + Nicotinamide adenine dinucleotide phosphate + C8:1 fatty acyl-coa, derived from C18:3 = Coenzyme A + H2O H2O + Nicotinamide adenine dinucleotide + Nicotinamide adenine dinucleotide phosphate - reduced + O2 O2 + C10:2 fatty acyl-coa, derived from C18:3

Names: Beta oxidation of fatty acid

Source identifiers: BiGG FAOXC102_4Z_7Zx
MetaNetX MNXR99269
